Reaction: [Reduced NADPH---hemoprotein reductase] + 30-hydroxy-11-oxo-beta-amyrin + O2 = [Oxidized NADPH---hemoprotein reductase] + glycyrrhetaldehyde + 2 H2O
Not balanced or not checked.
Compounds:
- [Reduced NADPH---hemoprotein reductase] (MNXM728239; keggC:C03024)
- 30-hydroxy-11-oxo-beta-amyrin (MNXM734948; chebi:71576), C30H48O3, charge 0, SMILES CC1(C)[C@@H](O)CC[C@]2(C)[C@H]3C(=O)C=C4[C@@H]5C[C@@](C)(CO)CC[C@]5(C)CC[C@@]4(C)[C@]3(C)CC[C@@H]12
- O2 (MNXM735438; chebi:15379), O2, charge 0, SMILES O=O
- [Oxidized NADPH---hemoprotein reductase] (MNXM729103; keggC:C03161)
- glycyrrhetaldehyde (MNXM741708; chebi:71577), C30H46O3, charge 0, SMILES CC1(C)[C@@H](O)CC[C@]2(C)[C@H]3C(=O)C=C4[C@@H]5C[C@@](C)(C=O)CC[C@]5(C)CC[C@@]4(C)[C@]3(C)CC[C@@H]12
- H2O (WATER; mnx:WATER), H2O, charge 0, SMILES [H]O[H]

The same reaction in each source database:
- KEGG: 30-Hydroxy-11-oxo-beta-amyrin + Oxygen + [Reduced NADPH---hemoprotein reductase] <=> Glycyrrhetaldehyde + [Oxidized NADPH---hemoprotein reductase] + 2 H2O

Names: 30-hydroxy-11-oxo-beta-amyrin,[reduced NADPH---hemoprotein reductase]:oxygen oxidoreductase (30-hydroxylating); 11-oxo-beta-amyrin 30-oxidase
EC numbers: 1.14.14.115 (11-oxo-beta-amyrin 30-oxidase)
Source identifiers: KEGG R10314
MetaNetX MNXR150787
